Category: MBL domain containing glyoxalase 2 subfamily
Organism: Homo sapiens
Source: HGNC, mainclass

Members (7):
ETHE1, HAGH, HAGHL, LACTB2, MBLAC1, MBLAC2, PNKD